# FA2H, fatty acid 2-hydroxylase (Macaca mulatta)

Lipid-related gene in the LIPID MAPS Proteome Database (LMP014078). Gene ID 710403. UniProt F7HMN1.

Map Location: chromosome:20
Similarity: Contains 1 cytochrome b5 heme-binding domain.
Similarity: Contains cytochrome b5 heme-binding domain.
GO function: fatty acid alpha-hydroxylase activity (IEA); heme binding (IEA); iron ion binding (IEA)
GO process: central nervous system myelin maintenance (IEA); fatty acid biosynthetic process (IEA); lipid modification (IEA); peripheral nervous system myelin maintenance (IEA); regulation of cell proliferation (IEA); regulation of hair cycle (IEA); sebaceous gland cell differentiation (IEA); sphingolipid metabolic process (IEA)
GO component: endoplasmic reticulum (IEA)
Domains: Cytochrome b5, heme-binding site; Cytochrome b5-like heme/steroid binding domain; Fatty_acid_hydroxylase; Inositolphosphorylceramide-B hydroxylase